Subunit: VDAC1
Organism: Homo sapiens

Complexes listed under this subunit:
SLC25A6, VDAC1 [KEGG-MEDICUS]
HK1-VDAC1 complex: HK1, VDAC1 [CORUM; PMID 22304920]
VDAC1 x2 [PDB; PDB:6g6u, PDB:5xdn, PDB:5xdo, PDB:6g73]
APP-Abeta42-VDAC1 complex: APP, VDAC1 [CORUM; PMID 25168729]
ATF2-HK1-VDAC1 complex: ATF2, HK1, VDAC1 [CORUM; PMID 22304920]
HT_SC_Cluster181: ATP2C2, ATP1A1, VDAC1, VDAC2, ATP2C1, VDAC3 [Compleat]
CAV1-VDAC1-ESR1 complex: ESR1, VDAC1, CAV1 [CORUM, Compleat; PMID 19595769]
EMC8, VDAC1, EMC2, EMC4, EMC10, MMGT1, EMC1, EMC6, EMC7, EMC3 [PDB; PDB:8j0o]
mitochondrial permeability  transition pore (PTP) complex (PPIF-SPG7-VDAC1): VDAC1, PPIF, SPG7 [CORUM; PMID 26387735]
pore complex: TOMM40, BCL2, VDAC1, NUP62, VDAC2, BAX, BAK1, TOMM40L, VDAC3 [Compleat; PMID 15175862, 9843949, 9219694]